Receptor: NR2C2
Organism: Homo sapiens
Protein name: Nuclear receptor subfamily 2 group C member 2

Ligands in cell-cell communication lists:
Vitamin A: listed by MEBOCOST, MetaLinksDB; metabolite nuclear receptor; metabolite activation
17-Epiestriol: listed by MetaLinksDB; metabolite binding; score 393
17-Hydroxyprogesterone: listed by MetaLinksDB; metabolite binding; score 443
17a-Ethynylestradiol: listed by MetaLinksDB; metabolite binding; score 230
5b-Dihydrotestosterone: listed by MetaLinksDB; metabolite binding; score 212
9-cis-Retinoic acid: listed by MetaLinksDB; metabolite binding; score 390
Aldosterone: listed by MetaLinksDB; metabolite binding; score 358
Androstanedione: listed by MetaLinksDB; metabolite binding; score 290
Androstenedione: listed by MetaLinksDB; metabolite binding; score 284
Androstenol: listed by MetaLinksDB; metabolite binding; score 438
Bexarotene: listed by MetaLinksDB; metabolite binding; score 274
Budesonide: listed by MetaLinksDB; metabolite binding; score 322
Calcitriol: listed by MetaLinksDB; metabolite binding; score 518
Cholic acid: listed by MetaLinksDB; metabolite binding; score 388
Crustecdysone: listed by MetaLinksDB; metabolite binding; score 419
Danazol: listed by MetaLinksDB; metabolite binding; score 347
Desoximetasone: listed by MetaLinksDB; metabolite binding; score 389
Dexamethasone: listed by MetaLinksDB; metabolite binding; score 388
Dihydrotestosterone: listed by MetaLinksDB; metabolite binding; score 436
Epitestosterone: listed by MetaLinksDB; metabolite binding; score 291
Estradiol: listed by MetaLinksDB; metabolite binding; score 457
Ethynodiol Diacetate: listed by MetaLinksDB; metabolite binding; score 351
Flunisolide: listed by MetaLinksDB; metabolite binding; score 294
Fluocinonide: listed by MetaLinksDB; metabolite binding; score 437
Fluorometholone: listed by MetaLinksDB; metabolite binding; score 249
Flurandrenolide: listed by MetaLinksDB; metabolite binding; score 346
Fluticasone propionate: listed by MetaLinksDB; metabolite binding; score 385
Isoursodeoxycholic acid: listed by MetaLinksDB; metabolite binding; score 393
Liothyronine: listed by MetaLinksDB; metabolite binding; score 335
Lithocholic acid: listed by MetaLinksDB; metabolite binding; score 518
Methyltestosterone: listed by MetaLinksDB; metabolite binding; score 352
Mifepristone: listed by MetaLinksDB; metabolite binding; score 509
Nandrolone: listed by MetaLinksDB; metabolite binding; score 363
Norethindrone: listed by MetaLinksDB; metabolite binding; score 446
Oleic acid: listed by MetaLinksDB; metabolite binding; score 388
PA(16:0/16:0): listed by MetaLinksDB; metabolite binding; score 484
Prednisolone: listed by MetaLinksDB; metabolite binding; score 371
Progesterone: listed by MetaLinksDB; metabolite binding; score 441
Spironolactone: listed by MetaLinksDB; metabolite binding; score 334
Stanozolol: listed by MetaLinksDB; metabolite binding; score 301
Testosterone: listed by MetaLinksDB; metabolite binding; score 369
Testosterone Propionate: listed by MetaLinksDB; metabolite binding; score 310
all-trans-Retinoic acid: listed by MetaLinksDB; metabolite activation; metabolite binding; score 394